Candidate Mus musculus genes, from OCR of the figure and alias matching: oh, Grb2, Shc2

Caption: Molecular model describing the potential action ANGPTL3 fibrinogen-like domain function. Possible intracellular pathways activated by ANGPTL3fld and interaction with the β-adrenergic signaling. ANGPTL3-mediated molecular pathways are shown in black. β-adrenergic downstream pathways are shown in red.
Paper: The Fibrinogen-like Domain of ANGPTL3 Facilitates Lipolysis in 3T3-L1 Cells by Activating the Intracellular Erk Pathway. Simone Bini, et al. Biomolecules. 2022 Apr;12(4):585. PMC9028860, F5
Pathway figure: Fibrinogen-like Domain of ANGPTL3 Facilitates Lipolysis in 3T3-L1 Cells by Activating the Intracellular Erk Pathway
